Organism: Arabidopsis thaliana
EC: 3.1.1.78

## Reactions catalysed
Polyneuridine aldehyde + Water => 16-Epivellosimine + Carbon dioxide + Methanol

## Function
Methylesterase shown to have carboxylesterase activity, methyl indole-3-acetic acid (MeIAA) esterase activity, methyl salicylate (MeSA) esterase activity and methyl jasmonate (MeJA) esterase activity in vitro. Required to convert methyl salicylate (MeSA) to salicylic acid (SA) as part of the signal transduction pathways that activate systemic acquired resistance in systemic tissue. MeSA is believed to be an inactive form that needs to be demethylated to exert a biological effect.

Enzyme or complex: Polyneuridine aldehyde esterase (Methylesterase 1, MES1, UniProt Q8S8S9)